A compound

## Properties
  Formula: C8H6N4O5
  Exact mass: 238.0338
  Mol weight: 238.16

Name of this compound: Nitrofurantoin
KEGG compound C07268

## Comment
  Same as: D00439

## Cross-references
  CAS: 67-20-9
  PubChem: 9477
  ChEBI: 71415
  PDB-CCD: U6Z[PDBj]
